Reaction class: C8y-C8y:N2b+*-*+O5x:N4x+N5x-N4x+N4x; N5x-N4x:*-*:C8x+C8y-C8x+C8y
KEGG reaction class RC03054 (atom-type changes at the reaction centre, the different atoms and the matched atoms)

[Substrate-product pairs]
  Azomycin / Imidazol-2-one

[Reactions]
  Azomycin + H2O <=> Imidazol-2-one + Nitrite (R10133)
